Reaction: Octadecanoyl-ACP + 1-octadecanoyl-sn-glycero-3-phosphate = 1,2-dioctadecanoyl-sn-glycerol 3-phosphate + ACP
Not balanced or not checked.
Compounds:
- Octadecanoyl-ACP (MNXM162484; seedM:cpd15268)
- 1-octadecanoyl-sn-glycero-3-phosphate (MNXM734212; chebi:74565), C21H41O7P, charge -2, SMILES CCCCCCCCCCCCCCCCCC(=O)OC[C@@H](O)COP(=O)([O-])[O-]
- 1,2-dioctadecanoyl-sn-glycerol 3-phosphate (MNXM737491; seedM:cpd15526)
- ACP (MNXM740696; seedM:cpd11493)

The same reaction in each source database:
- ModelSEED: 2 H+ + Octadecanoyl-ACP + 1-octadecanoyl-sn-glycerol 3-phosphate = ACP + 1,2-dioctadecanoyl-sn-glycerol 3-phosphate

Names: 1-octadecanoyl-sn-glycerol 3-phosphate O-acyltransferase (n-C18:0); AGPAT180; 1-acylglycerol-3-phosphate O-acyltransferase
EC numbers: 2.3.1.51 (1-acylglycerol-3-phosphate O-acyltransferase)
Source identifiers: ModelSEED rxn08088
MetaNetX MNXR135728
